Regulon: BioR regulon
Organism: Sulfitobacter sp. EE-36
Source: RegPrecise 3
Regulator type: Transcription factor
Regulation mode: repressor
Size: 3 genes in 2 operons
Method: comparative genomics reconstruction; positions are relative to the first gene's start codon
Biological process: Biotin biosynthesis
Regulator family: GntR/Others
Regulator locus tag: EE36_13903
Regulog: BioR - Rhodobacterales

Regulated operons:
- bioR. Site: CTATCTATAA at -61 (score 4.4). Genes: bioR (EE36_13903): Biotin metabolism regulatory protein BioR, GntR family.
- bioY-bioB. Site: TTATCTATAA at -83 (score 4.8). Genes: bioY (EE36_13898): Core component BioY of biotin ECF transporter; bioB (EE36_13893): Biotin synthase (EC 2.8.1.6).
